Equation: 2-hydroxyethylphosphonate + CTP = cytidine 5'-{[hydroxy(2-hydroxyethyl)phosphonoyl]phosphate} + diphosphate
Left side:
- 2-hydroxyethylphosphonate [2-hydroxyethylphosphonic acid(1−)]: CHEBI:60991; formula C2H6O4P, charge -1; SMILES O=P([O-])(O)CCO
- CTP [CTP(4−)]: CHEBI:37563; formula C9H12N3O14P3, charge -4; SMILES Nc1ccn([C@@H]2O[C@H](COP(=O)([O-])OP(=O)([O-])OP(=O)([O-])[O-])[C@@H](O)[C@H]2O)c(=O)n1
Right side:
- cytidine 5'-{[hydroxy(2-hydroxyethyl)phosphonoyl]phosphate} [cytidine 5'-{[hydroxy(2-hydroxyethyl)phosphonoyl]phosphate}(2−)]: CHEBI:142876; formula C11H17N3O11P2, charge -2; SMILES Nc1ccn([C@@H]2O[C@H](COP(=O)([O-])OP(=O)([O-])CCO)[C@@H](O)[C@H]2O)c(=O)n1
- diphosphate [diphosphate(3−)]: CHEBI:33019; formula HO7P2, charge -3; SMILES O=P([O-])([O-])OP(=O)([O-])O
Reaction SMILES (left to right): O=P([O-])(O)CCO.NC1=NC(=O)N([C@@H]2O[C@H](COP(=O)([O-])OP(=O)([O-])OP(=O)([O-])[O-])[C@@H](O)[C@H]2O)C=C1>>NC1=NC(=O)N([C@@H]2O[C@H](COP(=O)([O-])OP(=O)([O-])CCO)[C@@H](O)[C@H]2O)C=C1.O=P([O-])([O-])OP(=O)([O-])O
Status: approved, chemically balanced.

Enzymes curated in Swiss-Prot (1 proteins, 1 organisms):
- Streptomyces wedmorensis: fom1 (P96074; physiological direction left-to-right; experimental; PMID:28727444)

Literature: PMID:28727444

Enzyme classification: EC 2.7.7.104, 2-hydroxyethylphosphonate cytidylyltransferase
Cross-references: MetaCyc RXN-19876; KEGG R12498
Rhea entry RHEA:63420.
